Neuropeptide B-29
KEGG compound C16034

[Properties]
* Sequence: 6-Bromo-Trp Tyr Lys Pro Ala Ala Gly His Ser Ser Tyr Ser Val Gly Arg Ala Ala Gly Leu Leu Ser Gly Leu Arg Arg Ser Pro Tyr Ala
* Type: Peptide
* Organism: Homo sapiens

[Classification]
* Bioactive peptides > Neuropeptides > Feeding-related peptide

[Cross-references]
* PubChem: 47205344
* NIKKAJI: J2.803.334F
